Curated chemical-gene interactions, Comparative Toxicogenomics Database
Organism: Sus scrofa

The compound results in increased degradation of protein:
- GUCY1A1, GUCY1B1 (PMID 19466990)

Interactions in context:
- the compound inhibits the reaction [ADCYAP1 protein alternative form results in decreased susceptibility to 15-Hydroxy-11 alpha,9 alpha-(epoxymethano)prosta-5,13-dienoic Acid] (PMID 14662737)
- BAY 58-2667 inhibits the reaction [the compound results in increased degradation of GUCY1A1 protein] (PMID 19466990)
- BAY 58-2667 inhibits the reaction [the compound results in increased degradation of GUCY1B1 protein] (PMID 19466990)
- zinc protoporphyrin inhibits the reaction [the compound results in increased degradation of GUCY1B1 protein] (PMID 19466990)

Effects on cell and tissue processes:
- the compound results in increased heme oxidation, in Endothelial Cells, Cells, Cultured (PMID 19466990)
- [5-chloro-2-(5-chlorothiophene-2-sulfonylamino)-N-(4-(morpholine-4-sulfonyl)phenyl)benzamide co-treated with the compound] results in increased positive regulation of guanylate cyclase activity, in Endothelial Cells, Cells, Cultured (PMID 19466990)
- [BAY 58-2667 co-treated with the compound] results in increased positive regulation of guanylate cyclase activity, in Endothelial Cells, Cells, Cultured (PMID 19466990)
- the compound inhibits the reaction [Nitroglycerin inhibits the reaction [15-Hydroxy-11 alpha,9 alpha-(epoxymethano)prosta-5,13-dienoic Acid results in decreased vasodilation]], in Coronary Vessels (PMID 25576686)

Compound: 1H-(1,2,4)oxadiazolo(4,3-a)quinoxalin-1-one (MeSH C095284)
